Schematic diagram of the assembled modules to convert galactose to n-butanol
Modular design of metabolic network for robust production of n-butanol from galactose–glucose mixtures. Hyun Gyu Lim, et al. Biotechnol Biofuels. 2015;8:137. PMC4559943, F1

Schematic diagram of the assembled modules to convert galactose to n-butanol. In galactose utilization module, β-d-galactose is converted into α-d-glucose-6-phosphate through the Leloir pathway, which is a more complicated enzymatic pathway than that required for glucose. Acetoacetyl-CoA from α-d-glucose-6-phosphate is transformed into n-butanol by the n-butanol production module. Four moles of NADH generated from one mole of galactose are used in the n-butanol biosynthesis. In NADH supplementation module, additional NADH is produced by converting formate to carbon dioxide. The red arrows indicate the homologous and heterologous overexpression of genes. The blue arrow represents controllable expression of fdh1 for optimal n-butanol production

Possible Homo sapiens genes, matched automatically to the figure's text: GALP, GALE, GALT, HBD
